sipU
Bacillus subtilis 168, DBTBS 4.1

Genes
Genes Synonyms Direction Genome position Function COG ID
sipU ycsB + 454029..454592 COG0681U

Operon evidence: Northern blotting (0.6 kb transcript); downstream gene is on the opposite strand
Reference: BSORF

Promoters

No Data

Terminator

Terminator sequence Absolute position Position from stop codon Free energy [kcal/mol] Downstream of
TGAAACGGTGCGGAGCCGGCTTTCCGCCCCGTTTTTTATGATAGAA
     >>>>>>>>>>      <<<<<<<<<<
454672..454697
80..105
-14.2
sipU
